ADMA upon Gene Expression: An Insight into the Pathophysiological Significance of Raised Plasma ADMA
Effects of ADMA upon Gene Expression: An Insight into the Pathophysiological Significance of Raised Plasma ADMA. Caroline L Smith, et al. PLoS Med. 2005 Oct;2(10):e264. PMC1240048, F7

Squares in yellow show genes that increased significantly on the GeneChip, whilst squares in blue show genes decreased by ADMA compared to untreated HCAEC, and “?” represents an unknown mechanism of action.
